Ortholog: tabersonine/lochnericine 19-hydroxylase
KEGG ortholog K20560
Symbol: CYP71BJ1

Functional classification:
- KEGG Orthology (KO) > Brite Hierarchies > Protein families: metabolism > Cytochrome P450
- Cytochrome P450 > Cytochrome P450, plant type > CYP71 family

References:
- Giddings LA et al. A stereoselective hydroxylation step of alkaloid biosynthesis by a unique cytochrome P450 in Catharanthus roseus. J Biol Chem 286:16751-7 (2011) PMID:21454651
